ANG
Organism: Homo sapiens

Complexes listed under this subunit:
ANG x2 [PDB; PDB:4ahk, PDB:8af0, PDB:4b36, PDB:5m9m, PDB:5m9t, PDB:4ahd, PDB:5m9r]